Gene list: LEGNAIOLI_TOC1-OX/WT_UP
Species: Arabidopsis thaliana
Database: PlantGSEA
Description: Increased  genes  in TOC1-ox compared with WT (Table S1 PubmedID:19816401)
Collection: Literature

Genes (240):
4CL3, A/N-InvC, ABCB11, ABCC10, ABCC9, ABCI21, ADH1, ADT4, ALMT12, APR3, APS3, AR781, ARCK1, AT1G03495, AT1G06000, AT1G06420, AT1G06550, AT1G09500, AT1G12320, AT1G19200, AT1G19450, AT1G22410, AT1G23140, AT1G28600, AT1G29720,
AT1G33811, AT1G36940, AT1G43910, AT1G50110, AT1G51890, AT1G64405, AT1G65490, AT1G65500, AT1G72900, AT1G72920, AT1G76190, AT1G79720, AT1G80360, AT2G03020, AT2G04650, AT2G05260, AT2G17280, AT2G19880, AT2G19970, AT2G23910, AT2G23960, AT2G28690, AT2G29670, AT2G31730, AT2G32190,
AT2G39110, AT2G41640, AT2G45220, AT3G04000, AT3G04640, AT3G10040, AT3G13650, AT3G13760, AT3G15650, AT3G16330, AT3G19000, AT3G19550, AT3G22540, AT3G27220, AT3G51090, AT3G51330, AT3G55520, AT3G59930, AT4G08850, AT4G14090, AT4G17840, AT4G22870, AT4G24130, AT4G27280, AT4G33560,
AT4G33720, AT4G36010, AT4G38950, AT5G09570, AT5G10130, AT5G14650, AT5G15070, AT5G15120, AT5G18630, AT5G20400, AT5G35970, AT5G38710, AT5G45650, AT5G51190, AT5G51500, AT5G52810, AT5G59490, AT5G64100, AT5G64870, AT5MAT, ATPMEPCRB, ATSPS4F, BAM5, BCB, bHLH115,
C4H, CAMBP25, CCoAOMT1, CDA1, CHIL, CLC-B, CLC-C, CML38, COBL2, CORI3, COW1, cPT4, CRK11, CYP81H1, CYP89A2, CYP96A4, DCL2, DFR, DHNAT1, DIC3, DIN2, EDS16, ERF71, ESE2, EXPA17,
F3H, FKD1, FLS1, FLS2, FMO GS-OX5, FTM1, ftsh9, GA2OX2, GDPD2, GDPD6, GLDP2, GLK2, GSTF5, GSTF7, GSTU24, GUS2, HB1, HMA4, HR4, iPGAM1, JAL23, KAT5, KCS5, KTI1, LBD41,
LecRK-I.9, LHCB4.2, LHCB4.3, LHY, LOX3, LSH3, LSH4, MES7, MGD2, MLP423, MYB111, MYBR1, NANA, NAP5, NAS3, NEET, NHL3, NOGC1, NRT1.7, NRT1.8, NUDT6, NUDX13, OFP1, OPT1, PAO4,
PAP16, PAP24, PCK1, PCS1, PDC2, PDLP1, PEPC1, PGL2, PHF1, PME61, PR-1-LIKE, Prx37, PRXCA, PS2, PTR3, RALFL32, RD21B, RHS19, RXF12, SAG13, SAL2, SAUR36, SBP1, SCL13, SCPL7,
SD1-29, SDH2-1, SDR1, SLAH2, SQD1, SQE6, SQP1, SS3, STZ, SULTR1;3, SUS1, SWEET1, SZF1, TBL37, TBL41, TH8, THIC, TOC1, TRM24, TSBtype2, TT4, TT5, TT7, UF3GT, UGP3,
UGT73C1, UGT74D1, UGT74E2, UGT78D2, UGT84A2, UGT84A3, UGT85A1, UGT88A1, USP, WR3, WRKY48, WRKY60, XGD1, XTH31, ZIP7
